Transcription factor: NRARP (NOTCH regulated ankyrin repeat protein)
Species: Homo sapiens
Database: OmniPath curated transcription factor targets

Targets, with the resources that list them (1):
- RBPJL (recombination signal binding protein for immunoglobulin kappa J region like): KEGG
